Glycerophosphoglycerol
KEGG compound C03274

## Properties
- Formula: C6H15O8P
- Exact mass: 246.0505
- Mol weight: 246.15

## Cross-references
- PubChem: 6135
- PDB-CCD: CU7[PDBj]
- NIKKAJI: J1.630.783A
